Colgalt2 mouse PMID:30355948
Organism: Mus musculus
Type: Gene Ontology causal activity model

Activities in causal order:
1. activity of Colgalt2 [mutant phenotype: PMID 30355948]
   is causally upstream of or within step 2 (cell population proliferation) [mutant phenotype: PMID 30355948]
2. cell population proliferation
   happens during: response to lectin [PMID 30355948]
3. activity of Colgalt2 [mutant phenotype: PMID 30355948]
   is causally upstream of or within T cell apoptotic process [mutant phenotype: PMID 30355948]
4. activity of Colgalt2 [mutant phenotype: PMID 30355948]
   is causally upstream of or within gene expression [mutant phenotype: PMID 30355948]

Gene products: Colgalt2